Pathway: tRNA-queuosine biosynthesis
Organism: Serratia proteamaculans (strain 568)

Class: tRNA modification

Member: S-adenosylmethionine:tRNA ribosyltransferase-isomerase, gene queA (Spro_1060), UniProt A8GAM4, EC 2.4.99.17
  7-aminomethyl-7-carbaguanosine(34) in tRNA + S-adenosyl-L-methionine = epoxyqueuosine(34) in tRNA + adenine + L-methionine + 2 H(+) [RHEA:32155]
  Location: Cytoplasm
  Function: Transfers and isomerizes the ribose moiety from AdoMet to the 7-aminomethyl group of 7-deazaguanine (preQ1-tRNA) to give epoxyqueuosine (oQ-tRNA).
  Evidence for the pathway: by sequence model
Member: Queuine tRNA-ribosyltransferase, gene tgt (Spro_1061), UniProt A8GAM5, EC 2.4.2.29
  7-aminomethyl-7-carbaguanine + guanosine(34) in tRNA = 7-aminomethyl-7-carbaguanosine(34) in tRNA + guanine [RHEA:24104]
  Cofactors: Zn(2+)
  Evidence for the pathway: by sequence model
